PNKD (PNKD metallo-beta-lactamase domain containing)
Homo sapiens, PhosphoSitePlus regulatory sites

Protein type: EC 3.-.-.-; Hydrolase
UniProt: Q8N490-2

Modified sites with a known effect (1):
- S46 phosphorylation: RALQSHSsPEGKEEP | function: molecular association, regulation | process: carcinogenesis, induced | protein binding: ERK1 (induced); MEK1 (induced) | note: activation of MEK/ERK signaling pathway | PMID 25066297
